Regulon: RclR regulon
Species: Escherichia coli K-12 MG1655
Database: RegulonDB 14.5
Description: RclR (formerly YkgD) is a redox-sensitive transcriptional activator that belongs to the AraC family, whose highly conserved cysteine residues are highly specifically sensitive to oxidation by reactive chlorine species (RCS) . RclR relies on the reversible oxidation of conserved redox-sensitive cysteine residues to specifically sense RCS and control the expression of genes essential for survival under reactive chlorine (HOCl) stress . RclR is activated by N-chlorotaurine, and that activation may involve formation of one disulfide bond. RclR contains two conserved cysteine residues (Cys-21 and Cys-89) and two conserved histidine residues (His-42 and His-75). Cys-21 and Cys-89 are important in the activation of RclR in vivo. Cys-21 could play the more critical role in the RclR redox response. Oxidation of both cysteines leads to strong, highly specific activation of expression of genes required for survival under RCS stress. The His residues are involved in preventing DNA binding when RclR levels are reduced . RclR homologs are found in a variety of proteobacteria as well as in a few actinobacteria . RclR: "reactive chlorine resistance R".
Encoded by: rclR
Also called: RclR; YkgD
Active forms: RclR
Regulator type: transcription factor
Targets: 3 genes (3 activated, 0 repressed, 0 both)
Site symmetry: inverted-repeat

Regulated transcription units and genes:
- rclABC (promoter rclAp, sigma24): rclA, cupric reductase RclA; rclB, hypochlorite stress response protein RclB; rclC, DUF417 domain-containing inner membrane protein RclC
    activator; strong evidence (binding of purified proteins; gene expression analysis). PMID 24078635
